Type: protein
Organism: Homo sapiens

Targets:
- [this protein] is a component of LUBAC (complex). PMID 17006537
- [this protein] destabilizes IRF3 by polyubiquitination. PMID 18711448
- [this protein] destabilizes BACH1 by ubiquitination. PMID 17682061

Regulator: RBCK1
Identifier: Q9BYM8
Protein name: RanBP-type and C3HC4-type zinc finger-containing protein 1